Diatrizoate Meglumine
Rattus norvegicus, Comparative Toxicogenomics Database, MeSH D003974

Diatrizoate Meglumine results in increased expression of mRNA:
- Casp3, Gsta2, Hmox1, Il6, Nfe2l2, Tp53 (PMID 28412091)

Diatrizoate Meglumine results in increased expression of protein:
- Hsp90b1, Hspa5 (PMID 20071420)
- Il6 (PMID 31173751)

Diatrizoate Meglumine results in increased phosphorylation of protein:
- Eif2a, Eif2ak3 (PMID 20071420)

Diatrizoate Meglumine results in decreased expression of protein:
- Hmox1, Nfe2l2 (PMID 31173751)

Diatrizoate Meglumine results in decreased expression of mRNA:
- Bcl2 (PMID 28412091)

Diatrizoate Meglumine results in increased cleavage of protein:
- Casp12 (PMID 20071420)

Diatrizoate Meglumine results in increased activity of protein:
- Casp3 (PMID 31173751)

Interactions in context:
- Lansoprazole inhibits the reaction [Diatrizoate Meglumine results in decreased expression of BCL2 mRNA] (PMID 28412091)
- CTF1 protein inhibits the reaction [[Diatrizoate Meglumine co-treated with Gentamicins] results in increased cleavage of CASP3 protein] (PMID 23335628)
- [Diatrizoate Meglumine co-treated with Gentamicins] results in increased cleavage of CASP3 protein (PMID 23335628)
- Lansoprazole inhibits the reaction [Diatrizoate Meglumine results in increased expression of CASP3 mRNA] (PMID 28412091)
- NFE2L2 protein affects the reaction [[sulforaphane co-treated with Diatrizoate Meglumine] results in increased activity of CASP3 protein] (PMID 31173751)
- [sulforaphane co-treated with Diatrizoate Meglumine] results in increased activity of CASP3 protein (PMID 31173751)
- CTF1 protein inhibits the reaction [[Diatrizoate Meglumine co-treated with Gentamicins] results in increased expression of HAVCR1 protein] (PMID 23335628)
- CTF1 protein inhibits the reaction [[Diatrizoate Meglumine co-treated with Gentamicins] results in increased expression of SERPINE1 protein] (PMID 23335628)
- [Diatrizoate Meglumine co-treated with Gentamicins] results in increased expression of HAVCR1 protein (PMID 23335628)
- Lansoprazole inhibits the reaction [Diatrizoate Meglumine results in increased expression of HMOX1 mRNA] (PMID 28412091)
- Lansoprazole inhibits the reaction [Diatrizoate Meglumine results in increased expression of IL6 mRNA] (PMID 28412091)
- NFE2L2 protein affects the reaction [sulforaphane inhibits the reaction [Diatrizoate Meglumine results in increased expression of IL6 protein]] (PMID 31173751)
- sulforaphane inhibits the reaction [Diatrizoate Meglumine results in increased expression of IL6 protein] (PMID 31173751)
- Lansoprazole inhibits the reaction [Diatrizoate Meglumine results in increased expression of NFE2L2 mRNA] (PMID 28412091)
- [Diatrizoate Meglumine co-treated with Gentamicins] results in increased expression of SERPINE1 protein (PMID 23335628)
- Lansoprazole inhibits the reaction [Diatrizoate Meglumine results in increased expression of TP53 mRNA] (PMID 28412091)

Effects on cell and tissue processes:
- Diatrizoate Meglumine results in decreased cellular metabolic process, in Kidney, Cell Line (PMID 31173751)
- NFE2L2 protein affects the reaction [sulforaphane inhibits the reaction [Diatrizoate Meglumine results in decreased cellular metabolic process]], in Kidney, Cell Line (PMID 31173751)
- sulforaphane inhibits the reaction [Diatrizoate Meglumine results in decreased cellular metabolic process], in Kidney, Cell Line (PMID 31173751)
- Diatrizoate Meglumine inhibits the reaction [spermine nitric oxide complex results in increased vasodilation], in Kidney, Arteries (PMID 9647448)
